Pathway figure: Bacterial effectors mimicking ubiquitin-proteasome pathway tweak plant immunity
Paper: Bacterial effectors mimicking ubiquitin-proteasome pathway tweak plant immunity. Priyadharshini Ramachandran, et al. Microbiol Res. ;250:126810-126810. PMC9523578, F1
Automatic matches of the figure's words to Homo sapiens gene names (unchecked): BAK1, ETS1, ETS2

Caption: Activation of plant immune system. A two-tiered immune system comprising pattern-triggered immunity (PTI) and effector-triggered immunity (ETI) occur in plants. The instant immune response is mediated by PRRs that triggers PTI whereas NLR activate ETI upon translocation of T3E into the cytoplasm via. T3SS. Signalling events by PRRs and NLRs leads to overlapping downstream cellular responses, including defense-gene expression, production of ROS and callose deposition. The primary plant immune receptors viz. PRRs and NLRs function synergistically to ensure a robust level of key immune components during ETI. SAR is induced when the ETI takes over the pathogenic effector and plants are able to resist secondary infection in uninfected parts of plants.
